Organism: Saccharomyces cerevisiae S288C
EC: 2.5.1.22
General function: Involved in catalytic activity
Specific function: S-adenosylmethioninamine + spermidine = 5'- methylthioadenosine + spermine

## Pathways
Glutathione metabolism (PW002395); beta-Alanine metabolism (PW002381); Arginine and proline metabolism (ec00330); Cysteine and methionine metabolism (ec00270); Glutathione metabolism (ec00480); beta-Alanine metabolism (ec00410)

## Reactions
Spermidine + S-Adenosylmethioninamine => hydron + 5'-Methylthioadenosine + Spermine
Spermidine + S-Adenosylmethioninamine => Spermine + hydron + 5'-Methylthioadenosine

## Metabolites
S-Adenosylmethioninamine; 5'-Methylthioadenosine; Spermine; Spermidine; hydron

## Gene Ontology
Function: catalytic activity

## References
PMID 9573363, PMID 9169871, PMID 15905473, PMID 14562106, PMID 18407956

Protein: Spermine synthase (SPE4, YLR146C, UniProt Q12455); also called SPMSY, Spermidine aminopropyltransferase